Organism: Mus musculus

Receptors in cell-cell communication lists:
NONE: listed by Yuzwa 2016

Ligand: Fjx1
Protein name: Four-jointed box protein 1